Organism: Aspergillus niger

Member: Alpha-L-arabinofuranosidase A, gene abfA, UniProt P42254, EC 3.2.1.55
  Hydrolysis of terminal non-reducing alpha-L-arabinofuranoside residues in alpha-L-arabinosides.
  Function: Acts only on small linear 1,5-alpha-linked L-arabinofuranosyl oligosaccharides.
Member: Alpha-L-arabinofuranosidase B, gene abfB, UniProt P42255, EC 3.2.1.55
  Hydrolysis of terminal non-reducing alpha-L-arabinofuranoside residues in alpha-L-arabinosides.
Member: Arabinan endo-1,5-alpha-L-arabinosidase A, gene abnA, UniProt P42256, EC 3.2.1.99
  Endohydrolysis of (1->5)-alpha-arabinofuranosidic linkages in (1->5)-arabinans.

Pathway: L-arabinan degradation (glycan metabolism) in Aspergillus niger.
